EC 2.1.1.327: phenazine-1-carboxylate N-methyltransferase

Reaction catalysed:
- phenazine-1-carboxylate + S-adenosyl-L-methionine = 5-methyl-phenazine-1-carboxylate + S-adenosyl-L-homocysteine
Comments:
- The enzyme, characterized from the bacterium Pseudomonas aeruginosa, is involved in the biosynthesis of pyocyanine, a toxin produced and secreted by the organism.
- The enzyme is active in vitro only in the presence of EC 1.14.13.218.
Class: Transferases (EC 2.-.-.-) > Transferring one-carbon groups (EC 2.1.-.-) > Methyltransferases (EC 2.1.1.-)
Rhea reactions: phenazine-1-carboxylate + S-adenosyl-L-methionine = 5-methyl-phenazine-1-carboxylate + S-adenosyl-L-homocysteine (RHEA:49112)
Pathways recorded on its proteins:
- Secondary metabolite biosynthesis; pyocyanine biosynthesis (1)

Swiss-Prot proteins (1 in 1 organisms):
- Pseudomonas aeruginosa (strain ATCC 15692 / DSM 22644 / CIP 104116 / JCM 14847 / LMG 12228 / 1C / PRS 101 / PAO1): phzM (Q9HWH2)
